Left side:
- beta-alanyl-[peptidyl-carrier protein]: GENERIC:18218; reactive part O-[S-(beta-alanyl)pantetheine-4'-phosphoryl]-L-serine residue (CHEBI:192796)
- tryptamine [tryptaminium]: CHEBI:57887; formula C10H13N2, charge 1; SMILES [NH3+]CCc1c[nH]c2ccccc12
Right side:
- beta-alanyl-tryptamine [β-alanyl-tryptaminium]: CHEBI:192794; formula C13H18N3O, charge 1; SMILES [NH3+]CCC(=O)NCCc1c[nH]c2ccccc12
- holo-[peptidyl-carrier protein]: GENERIC:11480; reactive part O-(pantetheine-4'-phosphoryl)-L-serine residue (CHEBI:64479)
- H(+) [hydron]: CHEBI:15378; formula H, charge 1; SMILES [H+]
Reaction SMILES (left to right): *N[C@@H](COP(=O)([O-])OCC(C)(C)[C@@H](O)C(=O)NCCC(=O)NCCSC(=O)CC[NH3+])C(*)=O.[NH3+]CCC1=CNC2=C1/C=C\C=C/2>>[NH3+]CCC(=O)NCCC1=CN/C2=C\C=C/C=C\12.*N[C@@H](COP(=O)([O-])OCC(C)(C)[C@@H](O)C(=O)NCCC(=O)NCCS)C(*)=O.[H+]
Status: approved, chemically balanced.

Enzymes curated in Swiss-Prot (1 proteins, 1 organisms):
- Schistosoma mansoni (Blood fluke): NRPS, Beta-alanyl-bioamine nonribosomal peptide synthetase (A0A3Q0KR05; physiological direction left-to-right; experimental; PMID:35385687)

Literature: PMID:35385687

These participants make up RHEA:73347: beta-alanyl-[peptidyl-carrier protein] + tryptamine = beta-alanyl-tryptamine + holo-[peptidyl-carrier protein] + H(+)
Comment: RHEA:73347 part of RHEA:73335
